MNXR165413: phospholipase C

Reaction: a 1,2-diacyl-sn-glycerol + H(+) + phosphocholine = a 1,2-diacyl-sn-glycero-3-phosphocholine + H2O
Mass and charge balanced.
EC numbers: 3.1.4.3 (phospholipase C)

The same reaction in each source database:
- Rhea 10604: a 1,2-diacyl-sn-glycero-3-phosphocholine + H2O = phosphocholine + a 1,2-diacyl-sn-glycerol + H(+)
